Eucalyptol
Chlorocebus, Comparative Toxicogenomics Database, MeSH D000077591

Effects on cell and tissue processes:
- Eucalyptol results in increased cell death, in Kidney, Cell Line (PMID 26482939)
- Eucalyptol results in increased cellular response to DNA damage stimulus, in Kidney, Cell Line (PMID 26482939)
